Organism: Mycobacterium tuberculosis H37Rv
Source: CoryneRegNet 7

Activated targets (1):
Operon starting at Rv1649
  - argC (Rv1652), N-acetyl-gamma-glutamyl-phoshate reductase: experimental (Minch et al. 2015), PMID 25581030

Regulon: argR regulon
Regulator gene: Rv1657, arginine repressor
